Curated chemical-gene interactions, Comparative Toxicogenomics Database
Organism: Gallus gallus

Interactions in context:
- the compound inhibits the reaction [BCL2 protein binds to BECN1 protein] (PMID 19325567)

Effects on cell and tissue processes:
- ITPR1 affects the reaction [the compound results in increased autophagy], in Lymphocytes, Cell Line, Tumor (PMID 19325567)
- ITPR2 affects the reaction [the compound results in increased autophagy], in Lymphocytes, Cell Line, Tumor (PMID 19325567)
- ITPR3 affects the reaction [the compound results in increased autophagy], in Lymphocytes, Cell Line, Tumor (PMID 19325567)
- the compound results in increased autophagy, in Lymphocytes, Cell Line, Tumor (PMID 19325567)

Compound: xestospongin B (MeSH C078549)
